C5x-C6a:N1x+*-*+O6a:C1y+O5x-C1c+O6a; N1x-N1a:C5x-*:C5x-C5a
KEGG reaction class RC00680 (atom-type changes at the reaction centre, the different atoms and the matched atoms)

[Substrate-product pairs]
* N-Carbamoyl-L-aspartate / L-5-Carboxymethylhydantoin
* Allantoate / (S)-Allantoin
* 5-Methylbarbiturate / 3-Oxo-3-ureidoisobutyrate
* Hydantoin-5-propionate / N-Carbamyl-L-glutamate
* 5,6-Dihydro-5-fluorouracil / alpha-Fluoro-beta-ureidopropionic acid
* (R)-5,6-Dihydrothymine / (R)-3-Ureidoisobutyrate

[Reactions]
* L-5-Carboxymethylhydantoin + H2O <=> N-Carbamoyl-L-aspartate (R02284)
* (S)-Allantoin + H2O <=> Allantoate (R02425)
* (R)-5,6-Dihydrothymine + H2O <=> (R)-3-Ureidoisobutyrate (R03055)
* Hydantoin-5-propionate + H2O <=> N-Carbamyl-L-glutamate (R04875)
* 5,6-Dihydro-5-fluorouracil + H2O <=> alpha-Fluoro-beta-ureidopropionic acid (R08227)
* 5-Methylbarbiturate + H2O <=> 3-Oxo-3-ureidoisobutyrate (R10777)

[Pathways]
* Purine metabolism (rn00230)
* Pyrimidine metabolism (rn00240)
* Histidine metabolism (rn00340)
* Drug metabolism - other enzymes (rn00983)
* Metabolic pathways (rn01100)
* Microbial metabolism in diverse environments (rn01120)

[Orthologs]
* dihydropyrimidinase [EC:3.5.2.2] (K01464)
* allantoinase [EC:3.5.2.5] (K01466)
* allantoinase [EC:3.5.2.5] (K16842)
* barbiturase [EC:3.5.2.1] (K19794)
